MNXR200573: reaction in the MetaNetX namespace

Reaction: N(6)-hydroxyadenine + a reduced two electron carrier = adenine + Acceptor + H2O
Not balanced or not checked.
Compounds:
- N(6)-hydroxyadenine (MNXM1100606; chebi:78235), C5H5N5O, charge 0, SMILES ONC1=C2N=CNC2=NC=N1
- a reduced two electron carrier (MNXM36; metacycM:Donor-H2), H4*, charge 0, SMILES [H][*]([H])([H])[H]
- adenine (MNXM168; chebi:16708), C5H5N5, charge 0, SMILES NC1=C2N=CNC2=NC=N1
- Acceptor (MNXM8975; keggC:C00028)
- H2O (WATER; mnx:WATER), H2O, charge 0, SMILES [H]O[H]

The same reaction in each source database:
- MetaCyc RXN0-7398: N6-Hydroxyadenine + a reduced two electron carrier => adenine + H2O + an oxidized electron carrier
